Schematic representation of ATRA’s signaling pathway and anticancer effects
Efficiency of All-Trans Retinoic Acid on Gastric Cancer: A Narrative Literature Review. Damien Bouriez, et al. Int J Mol Sci. 2018 Nov;19(11):3388. PMC6275086, Figure 4

Schematic representation of ATRA’s signaling pathway and anticancer effects. double black arrows: possible isomerization between these two molecules; green arrows: isomer’s ability to bind RAR or RXR receptor; simple black arrow: RAR or RXR’s ability to bind RARE.

Candidate Homo sapiens genes, from OCR of the figure and alias matching: RARA, RXRA, RXRB, RXRG, RARG, RARB
